Organism: Acidovorax ebreus (strain TPSY) (Diaphorobacter sp. (strain TPSY))

Sub-pathway: N-acetyl-alpha-D-glucosamine 1-phosphate from alpha-D-glucosamine 6-phosphate (route II)
Step 2 of 2: Bifunctional protein GlmU, gene glmU (Dtpsy_0615), UniProt B9MD63, EC 2.7.7.23, 2.3.1.157
  alpha-D-glucosamine 1-phosphate + acetyl-CoA = N-acetyl-alpha-D-glucosamine 1-phosphate + CoA + H(+) [RHEA:13725]
  N-acetyl-alpha-D-glucosamine 1-phosphate + UTP + H(+) = UDP-N-acetyl-alpha-D-glucosamine + diphosphate [RHEA:13509]
  Cofactors: Mg(2+)
  Location: Cytoplasm
  Evidence for the pathway: by sequence model

Sub-pathway: UDP-N-acetyl-alpha-D-glucosamine from N-acetyl-alpha-D-glucosamine 1-phosphate
Step 1 of 1: Bifunctional protein GlmU, gene glmU (Dtpsy_0615), UniProt B9MD63, EC 2.7.7.23, 2.3.1.157
  alpha-D-glucosamine 1-phosphate + acetyl-CoA = N-acetyl-alpha-D-glucosamine 1-phosphate + CoA + H(+) [RHEA:13725]
  N-acetyl-alpha-D-glucosamine 1-phosphate + UTP + H(+) = UDP-N-acetyl-alpha-D-glucosamine + diphosphate [RHEA:13509]
  Cofactors: Mg(2+)
  Location: Cytoplasm
  Function: Catalyzes the last two sequential reactions in the de novo biosynthetic pathway for UDP-N-acetylglucosamine (UDP-GlcNAc). The C-terminal domain catalyzes the transfer of acetyl group from acetyl coenzyme A to glucosamine-1-phosphate (GlcN-1-P) to produce N-acetylglucosamine-1-phosphate (GlcNAc-1-P), which is converted into UDP-GlcNAc by the transfer of uridine 5-monophosphate (from uridine 5-triphosphate), a reaction catalyzed by the N-terminal domain.
  Evidence for the pathway: by sequence model

Pathway: UDP-N-acetyl-alpha-D-glucosamine biosynthesis (nucleotide-sugar biosynthesis) in Acidovorax ebreus (strain TPSY) (Diaphorobacter sp. (strain TPSY)).
